1,2,5,6-dibenzanthracene
Poeciliopsis lucida, Comparative Toxicogenomics Database, MeSH C026486

1,2,5,6-dibenzanthracene results in increased expression of protein:
- CYP1A1 (PMID 11979591)
